MNXR173924: CMP-N-acetylneuraminate hydroxylase

Reaction: CMP-N-acetyl-beta-neuraminate + NAD(P)H + O2 = CMP-N-glycoloyl-beta-neuraminate + NAD(P) + H2O
Not balanced or not checked.
Compounds:
- CMP-N-acetyl-beta-neuraminate (MNXM1103953; chebi:57812), C20H29N4O16P, charge -2, SMILES CC(=O)N[C@H]1[C@H]([C@H](O)[C@H](O)CO)O[C@](OP(=O)([O-])OC[C@H]2O[C@@H](N3C=CC(N)=NC3=O)[C@H](O)[C@@H]2O)(C(=O)[O-])C[C@@H]1O
- NAD(P)H (MNXM162231; metacycM:NADH-P-OR-NOP), C21H26N7O14P2*, charge -2, SMILES [*]O[C@@H]1[C@H](O)[C@@H](COP(=O)([O-])OP(=O)([O-])OC[C@H]2O[C@@H](N3C=CCC(C(N)=O)=C3)[C@H](O)[C@@H]2O)O[C@H]1N1C=NC2=C1N=CN=C2N
- O2 (MNXM735438; chebi:15379), O2, charge 0, SMILES O=O
- CMP-N-glycoloyl-beta-neuraminate (MNXM1104124; chebi:58376), C20H29N4O17P, charge -2, SMILES NC1=NC(=O)N([C@@H]2O[C@H](COP(=O)([O-])O[C@@]3(C(=O)[O-])C[C@H](O)[C@@H](NC(=O)CO)[C@H]([C@H](O)[C@H](O)CO)O3)[C@@H](O)[C@H]2O)C=C1
- NAD(P) (MNXM137; metacycM:NAD-P-OR-NOP), C21H25N7O14P2*, charge -1, SMILES [*]O[C@@H]1[C@H](O)[C@@H](COP(=O)([O-])OP(=O)([O-])OC[C@H]2O[C@@H]([N+]3=CC=CC(C(N)=O)=C3)[C@H](O)[C@@H]2O)O[C@H]1N1C=NC2=C(N)N=CN=C21
- H2O (WATER; mnx:WATER), H2O, charge 0, SMILES [H]O[H]
EC numbers: 1.14.18.2 (CMP-N-acetylneuraminate monooxygenase)

The same reaction in each source database:
- ModelSEED rxn17082 (CMP-N-acetylneuraminate hydroxylase; 1.14.13.45-RXN.c; CMP-N-acetylneuraminate monooxygenase; CMP-Neu5Ac hydroxylase): O2 + H+ + CMP-N-acetylneuraminate + NADH-P-OR-NOP = H2O + CMP-NeuNGc + NAD-P-OR-NOP
